Organism: Homo sapiens
Source: HGNC, mainclass

Members (4):
SYNE1, SYNE2, SYNE3, SYNE4

Category: Spectrin repeat containing nuclear envelope family